N-acylethanolamines
Rattus norvegicus, Comparative Toxicogenomics Database, MeSH C022203

Effects on cell and tissue processes:
- [Rotenone results in increased cannabinoid biosynthetic process] which results in increased abundance of N-acylethanolamines, in Corpus Striatum (PMID 27317300)
- [1,2-bis(2,4,6-tribromophenoxy)ethane affects lipid metabolic process] which affects the abundance of N-acylethanolamines, in Serum (PMID 38969211)
